An enzyme

Reaction
(R)-2-hydroxystearate + NAD+ = 2-oxostearate + NADH + H+

Reactions in KEGG
(R)-2-Hydroxystearate + NAD+ <=> 2-Oxooctadecanoic acid + NADH + H+ (R03021)

Substrates
(R)-2-hydroxystearate; NAD+

Products
2-oxostearate; NADH; H+

Name of this enzyme: (R)-2-hydroxy-fatty-acid dehydrogenase
EC 1.1.1.98
Class: Oxidoreductases > Acting on the CH-OH group of donors > With NAD+ or NADP+ as acceptor
Systematic name: (R)-2-hydroxystearate:NAD+ oxidoreductase
Also called: D-2-hydroxy fatty acid dehydrogenase; 2-hydroxy fatty acid oxidase

History
EC 1.1.1.98 created 1972

References
Levis GM. 2-Hydroxy fatty acid oxidases of rat kidney. Biochem Biophys Res Commun 38:470-7 (1970) PMID:5443694
